Mitochondrial pyruvate carrier 1-like protein (gene MPC1L, UniProt P0DKB6, HMDBP11833, locus Xp11.4)

Organism: Homo sapiens
Domains: UPF0041 (PF03650)

Gene Ontology:
Cellular component: integral to membrane